Organism: Homo sapiens
Location: Cell membrane; Single-pass type I membrane protein
General function: Involved in calcium ion binding
Specific function: Potential calcium-dependent cell-adhesion protein. May be involved in the establishment and maintenance of specific neuronal connections in the brain
Domains: Cadherin (PF00028), Cadherin_2 (PF08266)

Associated metabolites
Calcium

Gene Ontology
Component: cell part; membrane; plasma membrane
Function: ion binding; cation binding; metal ion binding; binding; calcium ion binding
Process: cellular process; cell adhesion; cell-cell adhesion; homophilic cell adhesion

References
PMID 15489334, PMID 18187866, PMID 10380929

Protein: Protocadherin gamma-A11 (gene PCDHGA11, UniProt Q9Y5H2, HMDBP07920, locus 5q31); also called PCDH-gamma-A11